Pathway: LPS core biosynthesis
Organism: Chlamydia muridarum (strain MoPn / Nigg)

Class: Bacterial outer membrane biogenesis

Member: 3-deoxy-D-manno-octulosonic acid transferase, gene waaA (TC_0480), UniProt Q9PKI5, EC 2.4.99.12, 2.4.99.13, 2.4.99.14
  lipid IVA (E. coli) + CMP-3-deoxy-beta-D-manno-octulosonate = alpha-Kdo-(2->6)-lipid IVA (E. coli) + CMP + H(+) [RHEA:28066]
  alpha-Kdo-(2->6)-lipid IVA (E. coli) + CMP-3-deoxy-beta-D-manno-octulosonate = alpha-Kdo-(2->4)-alpha-Kdo-(2->6)-lipid IVA (E. coli) + CMP + H(+) [RHEA:28062]
  alpha-Kdo-(2->4)-alpha-Kdo-(2->6)-lipid IVA (E. coli) + CMP-3-deoxy-beta-D-manno-octulosonate = alpha-Kdo-(2->8)-alpha-Kdo-(2->4)-alpha-Kdo-(2->6)-lipid IVA (E. coli) + CMP + H(+) [RHEA:28154]
  Location: Cell inner membrane; Single-pass membrane protein; Cytoplasmic side
